MNXR184878: reaction in the MetaNetX namespace

Reaction: O-(S-D-alanylpantetheine-4'-phosphoryl)-L-serine residue (MNXM163718) + L-1-PHOSPHATIDYL-GLYCEROL (MNXM730280) = ACP (MNXM740696) + 1-Phosphatidyl-2-O-D-Ala-Glycerol (MNXM744209)
Not balanced or not checked.
EC numbers: 2.3.1.M31

The same reaction in each source database:
- ModelSEED rxn42944: L-1-PHOSPHATIDYL-GLYCEROL + D-Ala-DltC = ACP + 1-Phosphatidyl-2-O-D-Ala-Glycerol
